Ortholog: Rac GTPase-activating protein 1
KEGG ortholog K16733
Symbol: RACGAP1, Tum

[Diseases]
* Congenital dyserythropoietic anemia (H00917)

[Functional classification]
* KEGG Orthology (KO) > Brite Hierarchies > Protein families: genetic information processing > Membrane trafficking
* KEGG Orthology (KO) > Brite Hierarchies > Protein families: genetic information processing > Chromosome and associated proteins
* Membrane trafficking > Others > Rho GTPase associated proteins > Rho GTPase-activating proteins
* Chromosome and associated proteins > Eukaryotic type > Centrosome formation proteins > Centrosome duplication proteins > Other centrosome duplication proteins

[Genes in model organisms]
* Homo sapiens (human): RACGAP1
* Mus musculus (house mouse): Racgap1
* Drosophila melanogaster (fruit fly): tum, RacGAP84C
* Caenorhabditis elegans (nematode): cyk-4
* Rattus norvegicus (rat): Racgap1
* Danio rerio (zebrafish): racgap1, si:ch1073-416j23.1

[References]
* Zavortink M et al. Tum/RacGAP50C provides a critical link between anaphase microtubules and the assembly of the contractile ring in Drosophila melanogaster. J Cell Sci 118:5381-92 (2005) doi:10.1242/jcs.02652
* Kawashima T et al. MgcRacGAP is involved in the control of growth and differentiation of hematopoietic cells. Blood 96:2116-24 (2000)
